Structural and functional modules in RNA interference
Structural and functional modules in RNA interference. Marcin Nowotny, et al. Curr Opin Struct Biol. ;19(3):286-293. PMC2721689, F1

(A) Processing of RNAs in miRNA and siRNA. Pri-miRNA transcripts are processed by Drosha/DGCR8 in the nucleus and Dicer in the cytoplasm. The cleavage sites are indicated by orange triangles. siRNAs start as dsRNA and are processed by Dicer. In both cases the end product 20–30 nt RNA is incorporated into the RISC complex. (B) Model of piRNA pathway. Transposon mRNA is cleaved by PIWI using a piRNA guide strand. A fragment of cleaved transposon RNA is incorporated into Ago3 RISC and used to cleave the piRNA cluster transcript. Its fragment is incorporated into PIWI protein to start another round of the cycle. (C) Domain composition of proteins involved in RNA interference.

Automatic matches of the figure's words to Homo sapiens gene names (unchecked): DROSHA, DGCR8, AGO3, RNASE3
